An enzyme

[Reaction]
* hydrogen sulfide + NAD(P)+ = sulfur + NAD(P)H + H+

[Reactions in KEGG]
* Hydrogen sulfide + NAD+ <=> Sulfur + NADH + H+ (R10419)
* Hydrogen sulfide + NADP+ <=> Sulfur + NADPH + H+ (R10438)

[Substrates]
* hydrogen sulfide; NAD+; NADP+

[Products]
* sulfur; NADH; NADPH; H+

[Pathways]
* Sulfur metabolism (map00920)
* Microbial metabolism in diverse environments (map01120)
* Sulfur cycle (map01320)

Name of this enzyme: NAD(P)H sulfur oxidoreductase (CoA-dependent)
EC 1.8.1.18
Class: Oxidoreductases > Acting on a sulfur group of donors > With NAD+ or NADP+ as acceptor
Systematic name: hydrogen sulfide:NAD(P)+ oxidoreductase (CoA-dependent)
Also called: NADPH NSR; S0 reductase; coenzyme A-dependent NADPH sulfur oxidoreductase

[Comment]
* This FAD-dependent enzyme, characterized from the archaeon Pyrococcus furiosus, is responsible for NAD(P)H-linked sulfur reduction. The activity with NADH is about half of that with NADPH. The reaction is dependent on CoA, although the nature of this dependency is not well understood.

[Orthologs]
* CoA-dependent NAD(P)H sulfur oxidoreductase (CoADR, K18367)

[History]
* EC 1.8.1.18 created 2013

[References]
* Schut GJ et al. Insights into the metabolism of elemental sulfur by the hyperthermophilic archaeon Pyrococcus furiosus: characterization of a coenzyme A- dependent NAD(P)H sulfur oxidoreductase. J Bacteriol 189:4431-41 (2007) PMID:17449625
* Bridger SL et al. Deletion strains reveal metabolic roles for key elemental sulfur-responsive proteins in Pyrococcus furiosus. J Bacteriol 193:6498-504 (2011) PMID:21965560
* Harris DR et al. Discovery and characterization of a Coenzyme A disulfide reductase from Pyrococcus horikoshii. Implications for this disulfide metabolism of anaerobic hyperthermophiles. FEBS J 272:1189-200 (2005) PMID:15720393
